MNXR206954: reaction in the MetaNetX namespace

Reaction: triglyceride (MNXM1564104) [side 1] = triglyceride (MNXM1564104) [side 2]
Mass and charge balanced. Transport between compartments.
Compounds:
- triglyceride (MNXM1564104; vmhM:tag_hs), C6H5O6*3, charge 0, SMILES [*]C(=O)OCC(COC([*])=O)OC([*])=O

The same reaction in each source database:
- VMH TAGHSTDe: triglyceride [cytosol] => triglyceride [extracellular]
- VMH TAGt: triglyceride [extracellular] => triglyceride [cytosol]
